Pathway figure: 3,4-Dimethoxychalcone-induced caloric restriction inhibits PANoptosis to promote ischemic and diabetic skin flap survival: experimental studies
Paper: 3,4-Dimethoxychalcone-induced caloric restriction inhibits PANoptosis to promote ischemic and diabetic skin flap survival: experimental studies. Gaoxiang Yu, et al. Int J Surg. 2026 Apr;112(4). PMC13105515, F3
Possible Homo sapiens genes, matched automatically to the figure's text: WNT3A, TFEB, CTNNB1, MTOR
Possible Mus musculus genes, matched automatically to the figure's text: Wnt3a, Tfeb, Ctnnb1, Mtor

Caption: Schematic illustration of the proposed molecular mechanism of 3,4-DC, highlighting the roles of the miR-107-3p/Wnt3a/mTOR/TFEB signaling pathway, PANoptosis, and autophagy in the treatment of skin flap necrosis
